Equation: prostaglandin H2 = thromboxane A2
Left side:
- prostaglandin H2 [prostaglandin H2(1−)]: CHEBI:57405; formula C20H31O5, charge -1; SMILES CCCCC[C@H](O)/C=C/[C@@H]1[C@@H](C/C=C\CCCC(=O)[O-])[C@@H]2C[C@H]1OO2
Right side:
- thromboxane A2 [thromboxane A2(1−)]: CHEBI:57445; formula C20H31O5, charge -1; SMILES CCCCC[C@H](O)/C=C/[C@H]1O[C@H]2C[C@H](O2)[C@@H]1C/C=C\CCCC(=O)[O-]
Reaction SMILES (left to right): CCCCC[C@H](O)/C=C/[C@@H]1[C@@H](C/C=C\CCCC(=O)[O-])[C@@H]2C[C@H]1OO2>>CCCCC[C@H](O)/C=C/[C@H]1O[C@H]2C[C@H](O2)[C@@H]1C/C=C\CCCC(=O)[O-]
Status: approved, chemically balanced.

Enzymes curated in Swiss-Prot (8 proteins, 6 organisms):
- Homo sapiens (Human): TBXAS1 (P24557; physiological direction left-to-right; experimental; PMID:11097184, PMID:11297515, PMID:22735388, PMID:24009185, PMID:8436233, PMID:9873013); CYP2S1 (Q96SQ9; physiological direction left-to-right; experimental; PMID:21068195)
- Mus musculus (Mouse): Tbxas1 (P36423; physiological direction left-to-right; experimental; PMID:7688225); Cyp2s1 (Q9DBX6; physiological direction left-to-right; by similarity)
- Sus scrofa (Pig): TBXAS1 (P47787; physiological direction left-to-right; experimental; PMID:3745158)
- Bos taurus (Bovine): TBXAS1 (Q2KIG5; physiological direction left-to-right; by similarity)
- Macaca fascicularis (Crab-eating macaque) (Cynomolgus monkey): TBXAS1 (Q2PG45; physiological direction left-to-right; by similarity)
- Rattus norvegicus (Rat): Tbxas1 (P49430; physiological direction left-to-right; by similarity)

Literature: PMID:6221511, PMID:24009185, PMID:3691505, PMID:11297515, PMID:8436233

Enzyme classification: EC 5.3.99.5, thromboxane-A synthase
Gene Ontology function: GO:0004796 thromboxane-A synthase activity
Cross-references: Reactome R-HSA-76500.3; MetaCyc THROMBOXANE-A-SYNTHASE-RXN; KEGG R02268
Rhea entry RHEA:17137.
